MNXR166689: endo-alpha-N-acetylgalactosaminidase

Reaction: a 3-O-[beta-D-galactosyl-(1->3)-N-acetyl-alpha-D-galactosaminyl]-L-seryl-[protein] + H2O = L-seryl-[protein] + beta-D-galactosyl-(1->3)-N-acetyl-D-galactosamine
Not balanced or not checked.
EC numbers: 3.2.1.97 (endo-alpha-N-acetylgalactosaminidase)

The same reaction in each source database:
- Rhea 30983: a 3-O-[beta-D-galactosyl-(1->3)-N-acetyl-alpha-D-galactosaminyl]-L-seryl-[protein] + H2O = beta-D-galactosyl-(1->3)-N-acetyl-D-galactosamine + L-seryl-[protein]
